# tyrosyl-DNA phosphodiesterase 1
KEGG ortholog K10862
Symbol: TDP1
EC: 3.1.4.-

[Pathways]
  Base excision repair (map03410)

[Diseases]
  Autosomal recessive spinocerebellar ataxias (H01891)
  Autosomal recessive spinocerebellar ataxias with axonal neuropathy (H02573)

[Functional classification]
  KEGG Orthology (KO) > Brite Hierarchies > Protein families: genetic information processing > DNA repair and recombination proteins
  DNA repair and recombination proteins > Eukaryotic type > SSBR (single strand breaks repair) > BER (base exicision repair) > Other BER factors

[Genes in model organisms]
  Homo sapiens (human): TDP1
  Mus musculus (house mouse): Tdp1
  Drosophila melanogaster (fruit fly): gkt
  Caenorhabditis elegans (nematode): tdpo-1
  Saccharomyces cerevisiae (budding yeast): TDP1
  Arabidopsis thaliana (thale cress): TDP1
  Rattus norvegicus (rat): Tdp1
  Danio rerio (zebrafish): tdp1
  Schizosaccharomyces pombe (fission yeast): tdp1
  Oryza sativa japonica (Japanese rice): 4343446

[Cross-references]
  GO: 0017005

[References]
  Inamdar KV et al. Conversion of phosphoglycolate to phosphate termini on 3' overhangs of DNA double strand breaks by the human tyrosyl-DNA phosphodiesterase hTdp1. J Biol Chem 277:27162-8 (2002) doi:10.1074/jbc.M204688200
  Hirano R et al. Spinocerebellar ataxia with axonal neuropathy: consequence of a Tdp1 recessive neomorphic mutation? EMBO J 26:4732-43 (2007) doi:10.1038/sj.emboj.7601885
